SLC11A2 (Homo sapiens): relations recorded in Recon X
Pathway Commons derived these pairs by rule from the database's reactions. Any PMIDs belong to those reactions, and may not test the pair.

SLC11A2 catalyses a step that follows the step catalysed by BAAT [PMID 11076394, 11076396, 11980911, 14579113]; CA1 [PMID 7574487, 11076394, 11076396, 11101628, 11172051, 11676494 and 2 more]; CA12 [PMID 7574487, 11076394, 11076396, 11101628, 11172051, 11676494 and 2 more]; CA13 [PMID 7574487, 11076394, 11076396, 11101628, 11172051, 11676494 and 2 more]; CA2 [PMID 7574487, 11076394, 11076396, 11101628, 11172051, 11676494 and 2 more]; CA3 [PMID 7574487, 11076394, 11076396, 11101628, 11172051, 11676494 and 2 more]; CA4 [PMID 7574487, 11076394, 11076396, 11101628, 11172051, 11676494 and 2 more]; CA7 [PMID 7574487, 11076394, 11076396, 11101628, 11172051, 11676494 and 2 more]; CA9 [PMID 7574487, 11076394, 11076396, 11101628, 11172051, 11676494 and 2 more]; CP [PMID 2154449, 9162052, 9722559, 15459009, 15692071, 16160008 and 5 more]; CYBRD1 [PMID 10625641, 11230685, 12755454, 15459009, 16160008, 16439678 and 2 more]; FTH1 [PMID 2154449, 9162052, 9722559, 16405854]; FTMT [PMID 2154449, 9162052, 9722559, 16405854]; HPS3 [PMID 2154449, 9162052, 9722559, 16405854]; RRM1 [PMID 11076394, 11076396, 14579113, 14722772]; RRM2 [PMID 11076394, 11076396, 14579113, 14722772]; RRM2B [PMID 11076394, 11076396, 14579113, 14722772]; SLC13A3 [PMID 11076394, 11076396, 14579113]; SLC26A1 [PMID 11076394, 11076396, 12759755, 14579113]; SLC26A11 [PMID 11076394, 11076396, 12759755, 14579113]; SLC26A2 [PMID 11076394, 11076396, 12759755, 14579113]; SLC26A3 [PMID 11076394, 11076396, 12759755, 14579113]; SLC26A7 [PMID 11076394, 11076396, 12759755, 14579113]; SLC26A9 [PMID 11076394, 11076396, 12759755, 14579113]; SLC4A1 [PMID 11076394, 11076396, 11302728, 12027221, 14579113, 14722772].
SLC11A2 catalyses a step that follows the step catalysed by SLC4A10 [PMID 11076394, 11076396, 14579113, 14722772]; SLC4A2 [PMID 11076394, 11076396, 11302728, 12027221, 14579113, 14722772]; SLC4A7 [PMID 10993873, 11076394, 11076396, 11875267, 14579113, 14722772]; SLC4A8 [PMID 11076394, 11076396, 14579113, 14722772]; SLC4A9 [PMID 11076394, 11076396, 11302728, 12027221, 14579113, 14722772]; SLC7A9 [PMID 11076394, 11076396, 14579113]; SLCO1A2 [PMID 8787677, 9007731, 9334206, 11076394, 11076396, 12507753 and 1 more]; SLCO1B1 [PMID 9007731, 9334206, 10358072, 11076394, 11076396, 12507753 and 1 more]; SLCO1C1 [PMID 9007731, 9334206, 11076394, 11076396, 12507753, 14579113]; SLCO2A1 [PMID 8787677, 9334206, 11076394, 11076396, 12507753, 14579113]; SLCO2B1 [PMID 9007731, 9334206, 11076394, 11076396, 12507753, 14579113]; SLCO3A1 [PMID 8787677, 9007731, 9334206, 11076394, 11076396, 12507753 and 1 more]; SLCO4A1 [PMID 8787677, 9007731, 9334206, 11076394, 11076396, 12507753 and 1 more].
SLC11A2 catalyses a step that precedes the step catalysed by ACACA [PMID 11076394, 11076396, 14579113]; ACACB [PMID 11076394, 11076396, 14579113]; BAAT [PMID 11076394, 11076396, 11980911, 14579113]; CA1 [PMID 7574487, 11076394, 11076396, 11101628, 11172051, 11676494 and 2 more]; CA12 [PMID 7574487, 11076394, 11076396, 11101628, 11172051, 11676494 and 2 more]; CA13 [PMID 7574487, 11076394, 11076396, 11101628, 11172051, 11676494 and 2 more]; CA2 [PMID 7574487, 11076394, 11076396, 11101628, 11172051, 11676494 and 2 more]; CA3 [PMID 7574487, 11076394, 11076396, 11101628, 11172051, 11676494 and 2 more]; CA4 [PMID 7574487, 11076394, 11076396, 11101628, 11172051, 11676494 and 2 more]; CA7 [PMID 7574487, 11076394, 11076396, 11101628, 11172051, 11676494 and 2 more]; CA9 [PMID 7574487, 11076394, 11076396, 11101628, 11172051, 11676494 and 2 more]; CAD [PMID 11076394, 11076396, 14579113]; HEPH; RRM1 [PMID 11076394, 11076396, 14579113, 14722772]; RRM2 [PMID 11076394, 11076396, 14579113, 14722772]; RRM2B [PMID 11076394, 11076396, 14579113, 14722772]; SLC13A3 [PMID 11076394, 11076396, 14579113]; SLC26A1 [PMID 11076394, 11076396, 12759755, 14579113]; SLC26A11 [PMID 11076394, 11076396, 12759755, 14579113]; SLC26A2 [PMID 11076394, 11076396, 12759755, 14579113]; SLC26A3 [PMID 11076394, 11076396, 12759755, 14579113]; SLC26A7 [PMID 11076394, 11076396, 12759755, 14579113]; SLC26A9 [PMID 11076394, 11076396, 12759755, 14579113]; SLC4A1 [PMID 11076394, 11076396, 11302728, 12027221, 14579113, 14722772]; SLC4A10 [PMID 11076394, 11076396, 14579113, 14722772].
SLC11A2 catalyses a step that precedes the step catalysed by SLC4A2 [PMID 11076394, 11076396, 11302728, 12027221, 14579113, 14722772]; SLC4A7 [PMID 10993873, 11076394, 11076396, 11875267, 14579113, 14722772]; SLC4A8 [PMID 11076394, 11076396, 14579113, 14722772]; SLC4A9 [PMID 11076394, 11076396, 11302728, 12027221, 14579113, 14722772]; SLC7A9 [PMID 11076394, 11076396, 14579113]; SLCO1A2 [PMID 8787677, 9007731, 9334206, 11076394, 11076396, 12507753 and 1 more]; SLCO1B1 [PMID 9007731, 9334206, 10358072, 11076394, 11076396, 12507753 and 1 more]; SLCO1C1 [PMID 9007731, 9334206, 11076394, 11076396, 12507753, 14579113]; SLCO2A1 [PMID 8787677, 9334206, 11076394, 11076396, 12507753, 14579113]; SLCO2B1 [PMID 9007731, 9334206, 11076394, 11076396, 12507753, 14579113]; SLCO3A1 [PMID 8787677, 9007731, 9334206, 11076394, 11076396, 12507753 and 1 more]; SLCO4A1 [PMID 8787677, 9007731, 9334206, 11076394, 11076396, 12507753 and 1 more].
SLC11A2 controls transport of the chemical hydrogencarbonate [PMID 11076394, 11076396, 14579113]; iron(2+) [PMID 10625641]; taurochenodeoxycholate [PMID 11076394, 11076396, 14579113].